Reaction: Periplasmic O antigen group O:51 polysaccharide with a very long chain length (100 repeat units) (MNXM1092363) + 99 undecaprenyl diphosphate (MNXM1364680) = 100 Periplasmic O antigen group O:51 repeat unit on undecaprenyl diphosphate carrier (MNXM1094374)
Not balanced or not checked.

The same reaction in each source database:
- BiGG: 99 Undecaprenyl diphosphate + Periplasmic O antigen group O:51 polysaccharide with a very long chain length (100 repeat units) = 100 Periplasmic O antigen group O:51 repeat unit on undecaprenyl diphosphate carrier

Names: O-antigen group O:51 polymerase yielding a very long O antigen chain length (100 repeat units)

Source identifiers: BiGG OA51PVL
MetaNetX MNXR160010
